Biosynthesis of 8-azaguanine in Streptomyces pathocidini

Organism: Streptomyces pathocidini (NCBI taxon 1650571)
Biosynthetic class: other ('Alkaloid')
Locus: MT543149.1, positions 1-11423. Evidence linking the locus to the compound: Heterologous expression
Annotation: completeness unknown, quality questionable.

Compounds
- 8-azaguanine: SMILES C12=NNN=C1N=C(NC2=O)N; database ids pubchem:135403646

Genes, in cluster order
- QLM04708.1: 8-AzgA
- QLM04709.1: 8-AzgB. predicted role: transport
- QLM04710.1: 8-AzgC
- QLM04718.1: 8-AzgD
- QLM04711.1: 8-AzgE
- QLM04712.1: 8-AzgF
- QLM04713.1: 8-AzgG. predicted role: biosynthetic, additional; domains PF04055
- QLM04714.1: 8-AzgH
- QLM04715.1: 8-AzgI
- QLM04716.1: 8-AzgJ
- QLM04717.1: 8-AzgK

References: PMID 32235841